KLHL22: innate immunity interactions
Curated in InnateDB. Organism: Homo sapiens.

- CUL3 physically associates with KLHL22 (physical association). anti tag coimmunoprecipitation, epithelial cell, embryonic kidney cell line, PMID 21145461